Curated chemical-gene interactions, Comparative Toxicogenomics Database
Organism: Canis lupus familiaris

Effects on cell and tissue processes:
- the compound results in increased cell death, in Liver, Hepatocytes (PMID 25660481)
- the compound affects cell growth, in Bone Marrow, Mesoderm, Enterocytes, Cells, Cultured (PMID 25976427)
- the compound affects cell growth, in Bone Marrow, Mesoderm, Stem Cells, Cells, Cultured (PMID 25976427)
- the compound results in decreased cell population proliferation, in Kidney Tubules, Proximal, Cells, Cultured (PMID 25458622)

Compound: Citric Acid (MeSH D019343)
